One subsystem of Ankrah2021 - Genome scale metabolic model of Drosophila gut microbe Acetobacter fabarum (BioModels MODEL2002040002), a genome-scale metabolic model of Acetobacter fabarum: 127 reactions.

Boundary reactions, extracellular, leaves the system: L-alanyl-L-glutamate; L-alanyl-L-threonine; Glycyl-L-asparagine; Glycyl-L-aspartate; Gly-Cys; Glycyl-L-glutamate; Glycylleucine; Glycylphenylalanine; Glycylproline; Glycyl-L-tyrosine; D-Alanine; L-Alanine; L-Arginine; L-Aspartate; L-Cysteine; L-Glutamine; L-Glutamate; Glycine; L-Histidine; L-Isoleucine; L-Leucine; L-Lysine; D-Methionine; L-Methionine; L-Phenylalanine; L-Proline; D-Serine; L-Serine; L-Threonine; L-Tryptophan; L-Tyrosine; L-Valine; Nitrite; Nitrate; Urea; Taurine; Glycine betaine; Ornithine; butanesulfonate; ethanesulfonate; Hexanesulfonate; Isethionic acid; L-Cysteate; L-methionyl-L-alanine; methanesulfonate; Putrescine; Spermidine; sulfoacetate; Thiosulfate; meso-2,6-Diaminoheptanedioate; Acetaldehyde; Acetoacetyl-CoA; Acetate; Acetol; N-Acetyl-D-glucosamine; R Acetoin; S Acetoin; 2-Oxoglutarate; L-Arabinose; (S,S)-2,3-Butanediol; Citrate; Ethanolamine; Ethanol; Formaldehyde; Formate; Fumarate; D-Galactose; D-Gluconate; Glycerol; Glycolate; D-Lactate; L-Lactate; D-Malate; L-Malate; D-Mannose; Methylglyoxal; Orotate; Succinate; Succinyl-CoA; Sucrose; Trehalose; D-Xylose; arsenite; Cobinamide; Cob(I)alamin; Cadmium; CO2; Cu+; Hydrogen sulfide; Hg2+; Lead; 5-Methylthio-D-ribose; Allantoin; dUMP; Hypoxanthine; L-Methionine Sulfoxide; Uracil; Xanthine; Adenosylcobalamin; Biotin; Nicotinamide D-ribonucleotide; Pyridoxine 5-phosphate; (R)-Pantothenate; Riboflavin; 5,6,7,8-Tetrahydrofolate; Thiamin.

Boundary reactions, extracellular, both ways: L-Asparagine; Ammonium; Sulfate; D-Glucose; Calcium; Chloride; Co2+; Cu2+; Fe2+; Fe3+; H+; H2O; potassium; magnesium; Mn2+; Molybdate; Sodium; nickel; O2; Phosphate; Zinc.

Subsystem: Exchange